MNXR172011: reaction in the MetaNetX namespace

Reaction: hexadecanoate (MNXM108) + holo-[ACP] (MNXM1091285) + ATP (MNXM3) = hexadecanoyl-[ACP] (MNXM1091262) + diphosphate (MNXM11) + AMP (MNXM728294)
Not balanced or not checked.
Compounds:
- hexadecanoate (MNXM108; chebi:7896), C16H31O2, charge -1, SMILES CCCCCCCCCCCCCCCC(=O)[O-]
- holo-[ACP] (MNXM1091285; rheaG:9685)
- ATP (MNXM3; chebi:30616), C10H12N5O13P3, charge -4, SMILES NC1=NC=NC2=C1N=CN2[C@@H]1O[C@H](COP(=O)([O-])OP(=O)([O-])OP(=O)([O-])[O-])[C@@H](O)[C@H]1O
- hexadecanoyl-[ACP] (MNXM1091262; rheaG:9652)
- diphosphate (MNXM11; chebi:33019), HO7P2, charge -3, SMILES [H]OP(=O)([O-])OP(=O)([O-])[O-]
- AMP (MNXM728294; chebi:456215), C10H12N5O7P, charge -2, SMILES NC1=NC=NC2=C1N=CN2[C@@H]1O[C@H](COP(=O)([O-])[O-])[C@@H](O)[C@H]1O

The same reaction in each source database:
- Rhea 63628: hexadecanoate + holo-[ACP] + ATP = hexadecanoyl-[ACP] + AMP + diphosphate
